MNXR129579: beta-lactamase

Reaction: 6-beta-Furylacryloylamidopenicillanic acid + H2O = Substituted beta-amino acid
Not balanced or not checked.
Compounds:
- 6-beta-Furylacryloylamidopenicillanic acid (MNXM166626; sabiorkM:25143)
- H2O (WATER; mnx:WATER), H2O, charge 0, SMILES [H]O[H]
- Substituted beta-amino acid (MNXM740674; sabiorkM:6865)
EC numbers: 3.5.2.6 (beta-lactamase)

The same reaction in each source database:
- SABIO-RK 10275: H2O + 6-beta-Furylacryloylamidopenicillanic acid = Substituted beta-amino acid
